RHEA:62468: 3,4-dihydroxybenzoate + ATP + H(+) = 3,4-dihydroxybenzoyl-5'-AMP + diphosphate

Participants:
- 3,4-dihydroxybenzoate: CHEBI:36241; formula C7H5O4, charge -1; SMILES O=C([O-])c1ccc(O)c(O)c1
- ATP [ATP(4−)]: CHEBI:30616; formula C10H12N5O13P3, charge -4; SMILES Nc1ncnc2c1ncn2[C@@H]1O[C@H](COP(=O)([O-])OP(=O)([O-])OP(=O)([O-])[O-])[C@@H](O)[C@H]1O
- H(+) [hydron]: CHEBI:15378; formula H, charge 1; SMILES [H+]
- 3,4-dihydroxybenzoyl-5'-AMP [3,4-dihydroxybenzoyl-AMP(1−)]: CHEBI:144942; formula C17H17N5O10P, charge -1; SMILES Nc1ncnc2c1ncn2[C@@H]1O[C@H](COP(=O)([O-])OC(=O)c2ccc(O)c(O)c2)[C@@H](O)[C@H]1O
- diphosphate [diphosphate(3−)]: CHEBI:33019; formula HO7P2, charge -3; SMILES O=P([O-])([O-])OP(=O)([O-])O
Reaction SMILES (left to right): O=C([O-])C1=CC(O)=C(O)C=C1.NC1=NC=NC2=C1N=CN2[C@@H]1O[C@H](COP(=O)([O-])OP(=O)([O-])OP(=O)([O-])[O-])[C@@H](O)[C@H]1O.[H+]>>NC1=NC=NC2=C1N=CN2[C@@H]1O[C@H](COP(=O)([O-])OC(=O)C2=CC=C(O)C(O)=C2)[C@@H](O)[C@H]1O.O=P([O-])([O-])OP(=O)([O-])O
Status: approved, chemically balanced.
Cross-references: MetaCyc RXN-10675; KEGG R12576
Comment: RHEA:62468 part of RHEA:62460

Enzymes curated in Swiss-Prot (1 proteins, 1 organisms):
- Bacillus anthracis: asbC, 3,4-dihydroxybenzoate--[aryl-carrier protein] ligase (Q81RQ7; experimental; PMID:17346033)

Literature: PMID:17346033
